Caption: Reconfiguration of a signaling network upon drug treatment. (a) Triple-negative breast cancer cells show enhanced activity of RAF-MEK-ERK. In the naive cells, c-Myc, a transcriptional repressor of multiple RTKs, is protected from proteasomal degradation by ERK-mediated phosphorylation. (b) Upon treatment with a MEK inhibitor (shown by X), ERK activity is reduced, resulting in decreased proliferation. ERK-mediated c-Myc phosphorylation also decreases, causing increased c-Myc degradation by the proteasome. As a consequence, several RTKs are overexpressed that reactivate MEK2, but not MEK1, within 24 h. (c) Eventually, the AKT and mTOR pathways are activated and the ERK pathway is restored, leading to resistance to MEK inhibitors. In this manner, a signaling network can be reconfigured after drug treatment. ERK, extracellular signal-regulated kinase; mTOR, mechanistic target of rapamycin.
Paper: Computation as the Mechanistic Bridge Between Precision Medicine and Systems Therapeutics. J Hansen, et al. Clin Pharmacol Ther. ;93(1):117-128. PMC3963513, Figure 3
Pathway figure: Reconfiguration of a signaling network upon drug treatment
